Pathway figure: Regulation of AMPK by metabolic stress, LKB1, and intracellular Ca++
Paper: Adenosine monophosphate–activated protein kinase in diabetic nephropathy. Yaeni Kim, et al. Kidney Res Clin Pract. 2016 Jun;35(2):69-77. PMC4919564, F1
Automatic matches of the figure's words to Homo sapiens gene names (unchecked): TSC2, HMGCR, MTOR, NRF1

Caption: Regulation of AMPK by metabolic stress, LKB1, and intracellular Ca++. The AMPK signaling pathway responds to energy stresses that cause fluctuations and imbalances in the AMP/ATP (or ADP/ATP) ratio. As the ATP level falls, there is an increase in the AMP level, which triggers the activation of the AMPK pathway. The upstream regulator of AMPK, LKB1, allows for AMP phosphorylation at a specific site (Thr-172) on the α subunit of AMPK. Two other subunits, STRAD and MO25, form a complex with LKB1 to enhance this process. CaMKK, which is induced by an increase in intracellular Ca++, is also able to activate AMPK. Of the CaMKK proteins, CaMKKβ has the strongest regulatory effect on AMPK. CaMKKβ regulates AMPK in response to changes in surrounding energy stresses.ACC, acetyl-CoA carboxylase; ADP, adenosine diphosphate; AMP, adenosine monophosphate; AMPK, 5′ adenosine monophosphate–activated protein kinase; ATP, adenosine triphosphate; CaMKKβ, Ca++/calmodulin-dependent protein kinase kinase β; FoxO3, forkhead box O3; HMGCR, 3-hydroxy-3-metylglutaryl-CoA reductase; LKB1, liver kinase B-1; MO25, mouse protein 25; mTOR, mammalian target of rapamycin; NAD, nicotinamide adenine dinucleotide; NRF, nuclear respiratory factor; PGC-1α, peroxisome proliferator–activated receptor-gamma coactivator 1α; PFK2, phosphofructokinase 2; PP2A, protein phosphatase 2A; PP2C, protein phosphatase 2C; SIRTs, sirtuins; STRAD, STE-related adaptor; Thr-172, threonine-172; TSC2, tuberous sclerosis complex 2.
